Lactoperoxidase (gene LPO, UniProt P80025, BMDBP00049, locus 19q13)

Organism: Bos taurus
Type: enzyme
EC: 1.11.1.7
General function: Involved in calcium ion binding
Specific function: Antimicrobial agent which utilizes hydrogen peroxide and thiocyanate (SCN) to generate the antimicrobial substance hypothiocyanous acid (HOSCN). May protect the udder from infection and promote growth in newborn calves. Inhibits growth of the following bacterial species: E.coli, K.pneumoniae, P.aeruginosa, S.sonnei, S.saphrophyticus, S.epidermidis, and S.dysenteriae.

Pathways:
Thyroid Hormone Synthesis (SMP0087269)

Associated metabolites:
Iron; Hydrogen peroxide; Heme